AMP biosynthesis via de novo pathway in Vibrio cholerae serotype O1 (strain M66-2)

Class: Purine metabolism

Sub-pathway: AMP from IMP
Step 1 of 2: Adenylosuccinate synthetase, gene purA (VCM66_2522), UniProt C3LRR4, EC 6.3.4.4
  IMP + L-aspartate + GTP = N(6)-(1,2-dicarboxyethyl)-AMP + GDP + phosphate + 2 H(+) [RHEA:15753]
  Cofactors: Mg(2+)
  Location: Cytoplasm
  Evidence for the pathway: by sequence model
